ALDH4A1
Organism: Homo sapiens
Identifier: P30038
Protein name: Delta-1-pyrroline-5-carboxylate dehydrogenase, mitochondrial

Regulation collected from pathway and interaction resources:
TP53 (Cellular tumor antigen p53) induces transcription of ALDH4A1 [ExTRI, NTNU.Curated; PMID 14986171]

Intercellular roles and location: intracellular